Regulon: Dbac_2821 regulon
Species: Desulfomicrobium baculatum DSM 4028
Database: RegPrecise 3
Regulator family: GntR/Others
Regulator locus tag: Dbac_2821
Regulog: Dbac_2821 - Desulfovibrionales
Regulator type: Transcription factor
Size: 4 genes in 1 operons
Method: comparative genomics reconstruction; positions are relative to the first gene's start codon

Regulated operons:
Operon Dbac_2821-Dbac_2822-Dbac_2823-Dbac_2824
  Sites: AAATGGTCCGACCTTTC at -151 (score 6.1); GAAAGGTCCTACCATTT at -87 (score 5.9); AAAAGGTACTACCAATG at -14 (score 4.7)
  Dbac_2821: transcriptional regulator, GntR family
  Dbac_2822: choline dehydrogenase
  Dbac_2823: betaine aldehyde dehydrogenase
  Dbac_2824: Substrate-binding region of ABC-type glycine betaine transport system
